SynGO synapse annotation of Slc6a2
Organism: Rattus norvegicus
Type: Gene Ontology causal activity model
Rationale: The noradrenaline/norepinephrine transporter (NET) is an integral component of the plasma membranes in axons and axon terminals. In cultured SCG neurons, NET-immunoreactivity is localized to axons. ICC demonstrated co-localiation of NET with the synaptic vesicle marker synaptophysin, indicating a presynaptic localization (Fig.10). Pre-embedding immuno-EM using an antibody directed to an intracellular epitope revealed immunoreactivity for NET along the cytoplasmic side of the plasma membrane and within the cytoplasm on synaptic vesicles (Fig.11). In the study, a rabbit polyclonal NET antisera was raised against the peptide WERVAYGITPENEHHLVAQRDVR (amino acids 585-607, peptide N585). The specificity of the antibody was validated by immunoprecipitation, immunoblot and immunohistochemistry (Fig.1). No KO-control.. Experimental description: Male Harlan Sprague-Dawley rats (100 g) were sacrificed by decapitation.... Long-Evans rat pups... Adult male Harlan Sprague-Dawley rats were anesthetized with Nembutal (50 mg/kg) and perfused intracardially...

Annotated activities:
1. activity of Slc6a2 [cell-based assay, confocal microscopy, electron microscopy, immunodetection assay: PMID 10753308]
   occurs in: presynaptic membrane (part of cerebral cortex) [PMID 10753308]
2. activity of Slc6a2 [cell-based assay, confocal microscopy, electron microscopy, immunodetection assay: PMID 10753308]
   occurs in: presynaptic membrane (part of superior cervical ganglion) [PMID 10753308]

Gene products: Slc6a2